Arhgef17 (MGI:MGI:2673002)
GO-CAM causal activity model. Organism: Mus musculus.

Annotated activities:
- Arhgef17 has guanyl-nucleotide exchange factor activity [sequence orthology: GO_REF:0000008]
- Arhgef17 acts causally upstream of or within actin cytoskeleton organization [sequence orthology: GO_REF:0000008]